SAMHD1: innate immunity interactions
Curated in InnateDB. Organism: Homo sapiens.

APP interacts with SAMHD1 (physical association). protein array, PMID 21832049
Complex of 18 interactors (physical association). anti tag coimmunoprecipitation, epithelial cell, embryonic kidney cell line, PMID 21903422
RNF2 interacts with SAMHD1 (physical association). anti bait coimmunoprecipitation, epithelial cell, prostate gland, PMID 24457600; affinity chromatography technology, PMID 24457600
SAMHD1 physically associates with SAMHD1 (physical association). protein cross-linking with a bifunctional reagent, PMID 24753578; cosedimentation in solution, PMID 24753578